Organism: Homo sapiens
Category: Metabolite Pathway / Drug Action

Description
Hydroxyzine is a first-generation piperazine H1-antihistamine. H1-antihistamines interfere with the agonist action of histamine at the H1 receptor and are administered to attenuate inflammatory process in order to treat conditions such as allergic rhinitis, allergic conjunctivitis, and urticaria. Reducing the activity of the NF-κB immune response transcription factor through the phospholipase C and the phosphatidylinositol (PIP2) signalling pathways also decreases antigen presentation and the expression of pro-inflammatory cytokines, cell adhesion molecules, and chemotactic factors. Furthermore, lowering calcium ion concentration leads to increased mast cell stability which reduces further histamine release. First-generation antihistamines readily cross the blood-brain barrier and cause sedation and other adverse central nervous system (CNS) effects (e.g. nervousness and insomnia). Second-generation antihistamines are more selective for H1-receptors of the peripheral nervous system (PNS) and do not cross the blood-brain barrier. Consequently, these newer drugs elicit fewer adverse drug reactions.

Reactions and transport
1. Transport: Calcium [Endoplasmic Reticulum] => Calcium [Cytoplasm]; transporter: Inositol 1,4,5-trisphosphate receptor type 1 (ITPR1)
2. Histamine H1 receptor (Homo sapiens)_Gαq (Homo sapiens)_Guanosine diphosphate_Gβγ (Homo sapiens) (HRH1, GNAQ, GNB1, GNG2) => Histamine_Histamine H1 receptor (Homo sapiens) (HRH1) + Guanosine triphosphate_Gαq (Homo sapiens) (GNAQ) + Gβγ (GNB1, GNG2); in Cell Membrane
3. Water + phosphatidylinositol 4,5-bisphosphate => 1,2-diacyl-sn-glycerol + Inositol 1,4,5-trisphosphate; catalysed by 1-phosphatidylinositol 4,5-bisphosphate phosphodiesterase beta-1 (PLCB1); in Cell Membrane

Regulation
[Guanosine triphosphate:Gαq] activates (+) Phospholipase C, beta 1
Histamine activates (+) [Histamine H1 receptor:Gαq:Guanosine diphosphate:Gβγ]
1,2-Diacyl-sn-glycerol activates (+) protein kinase C beta
Inositol 1,4,5-trisphosphate activates (+) Inositol 1,4,5-trisphosphate receptor type 1 (ITPR1)
protein kinase C beta activates (+) Nuclear factor NF-kappa-B p105 subunit (NFKB1)
Calcium activates (+) protein kinase C beta
Hydroxyzine inhibits (-) [Histamine:Histamine H1 receptor]

Linked pathways
Mast Cells Release Histamine via Histamine

Proteins
Gβ (GNB1, P62873); Protein kinase C beta type (PRKCB, P05771); Inositol 1,4,5-trisphosphate receptor type 1 (ITPR1, Q14643); Guanine nucleotide-binding protein G(q) subunit alpha (GNAQ, P50148); 1-phosphatidylinositol 4,5-bisphosphate phosphodiesterase beta-1 (PLCB1, Q9NQ66); Gγ (GNG2, P59768); Nuclear factor NF-kappa-B p105 subunit (NFKB1, P19838); Histamine H1 receptor (HRH1, P35367)

Metabolites
1,2-diacyl-sn-glycerol; Calcium; Guanosine diphosphate; Guanosine triphosphate; Histamine; Hydroxyzine; Inositol 1,4,5-trisphosphate; Water; phosphatidylinositol 4,5-bisphosphate

References
PMID 22035879, PMID 7913608, PMID 2174351, PMID 11118617, PMID 10760467, PMID 9628581, PMID 27108799, PMID 3095147, PMID 16710414, PMID 10833460, PMID 17974005

Pathway: Hydroxyzine H1-Antihistamine Action (SMP0058936, PW059870)